FOSB (FBJ murine osteosarcoma viral oncogene homolog B)
Signalling relations curated in SPIKE. Organism: Homo sapiens.

- Member of: FOS (family)
- Interacts with: JUNB [PMID 10933390]; JUND [PMID 10942775]